Cysteine Metabolism in Thermotoga maritima MSB8
Subsystem of Published model T_Maritima, a genome-scale metabolic model of Thermotoga maritima MSB8. It holds 5 reactions and 6 genes.
The model file names no subsystems; reactions are grouped by the subsystem or pathway that their identifiers have in BiGG, VMH, KEGG or MetaCyc, so a group may be only a fragment of its pathway.

reaction | equation | compartment | EC | gene rule | PMID
3-sulfino-alanine transaminase (irreversible) | 3-Sulfino-L-alanine + 2-Oxoglutarate + H+ → 3-Sulfinopyruvate + L-Glutamate | cytoplasm | 2.6.1.1 | TM_1698 or TM_1255 | -
L-Cysteate:2-oxoglutarate aminotransferase | L-Cysteate + 2-Oxoglutarate ⇌ 3-Sulfopyruvate + L-Glutamate | cytoplasm | 2.6.1.1 | TM_1698 or TM_1255 | -
3-Mercaptolactate:NAD+ oxidoreductase irreversible | H+ + Mercaptopyruvate + NADH → 3-Mercaptolactate + NAD+ | cytoplasm | 1.1.1.27 | TM_1867 | -
serine O-acetyltransferase | Acetyl-CoA + L-Serine ⇌ O-Acetyl-L-serine + CoA | cytoplasm | 2.3.1.30 | TM_0666 | -
cysteine synthase | O-Acetyl-L-serine + Hydrogen sulfide → Acetate + L-Cysteine + H+ | cytoplasm | 2.5.1.47, 2.5.1.65 | TM_0665 or TM_0882 | -